Interrelationship between pregnancy, venous thromboembolism, and thyroid disease: a hypothesis-generating review
The interrelationship between pregnancy, venous thromboembolism, and thyroid disease: a hypothesis-generating review. Stine Linding Andersen, et al. Thyroid Res. 2021;14:12. PMC8146627, F1

A simplified overview of the secondary hemostasis including the main alterations in pregnancy. Factors that considerably change in pregnancy are marked in bold (protein S (PS) decreases, others increase), and anticoagulants are marked in italic. See text for details. AT; antithrombin, PAI-1; plasminogen activator inhibitor-1, PAI-2: plasminogen activator inhibitor-2, PCa; activated protein C, TF: tissue factor, TFPI; tissue factor pathway inhibitor, t-PA; tissue-type plasminogen activator

Candidate Homo sapiens genes, from OCR of the figure and alias matching: PLG, TFPI, TF
